Organism: Mus musculus

Receptors in cell-cell communication lists:
1. Cysltr1 (Cysteinyl leukotriene receptor 1): listed by CellChatDB v2; CysLTs signalling; non-protein signaling; PMID 33753496
2. Cysltr2 (Cysteinyl leukotriene receptor 2): listed by CellChatDB v2; CysLTs signalling; non-protein signaling; PMID 33753496

Ligand: LTE4 (made or released through Dpep1)